TESC: innate immunity interactions
Curated in InnateDB. Organism: Homo sapiens.

HMG20A interacts with TESC (physical association). pull down, epithelial cell, embryonic kidney cell line, PMID 16189514; affinity chromatography technology, PMID 16189514
SLC9A1 interacts with TESC (physical association). affinity chromatography technology, PMID 11696366; two hybrid, PMID 11696366; pull down, fibroblast, PMID 11696366